SynGO synapse annotation of CYFIP2
GO-CAM causal activity model. Organism: Homo sapiens.
Rationale: Figure 1: Overexpression of the phospho-blocking T1067A CYFIP2 mutant affects stubby spine density and neurite outgrowth in cultured hippocampal neurons.. Experimental description: biological system used for experiment; "Cultured hippocampal neurons were prepared from rat brains of 18-day-old embryos" human protein was used for overexpression; "The full-length human CYFIP2 cDNA (pOTB7 CYFIP2) was purchased from Open Biosystems and subcloned into the pEGFP-N1 plasmid (Clontech, Mountain View, California, USA). Mutagenesis reactions were performed using the QuikChange II XL Site-Directed Mutagenesis Kit (Agilent Technologies, Santa Clara, California, USA) according to the manufacturer's instructions to generate pEGFP-N1 full-length S582A, S582D, T1067A, T1067E, and S968F CYFIP2 construct"

Annotated activities:
1. activity of CYFIP2 [PMID 28692454]
   part of: regulation of postsynapse assembly [PMID 28692454]

Gene products: CYFIP2